# LCOR (ligand dependent nuclear receptor corepressor)

Organism: Homo sapiens
Source: TRRUST v2
Content: regulatory links found by sentence-based text mining and checked by hand

Targets, direction not stated (2):
- CDKN1A (cyclin dependent kinase inhibitor 1A): PMID 22277651
- CDH1 (cadherin 1): PMID 22277651
